# 2,3-bisphospho-D-glycerate 2-phosphohydrolase
KEGG reaction R01516

Equation:
2,3-Bisphospho-D-glycerate + Protein histidine <=> 3-Phospho-D-glycerate + Protein N(tau)-phospho-L-histidine

Compounds:
  3-Phospho-D-glycerate (C00197, C3H7O7P)
  Protein histidine (C00615, C7H8N4O2R2)
  2,3-Bisphospho-D-glycerate (C01159, C3H8O10P2)
  Protein N(tau)-phospho-L-histidine (C04262, C7H9N4O5PR2)

Substrate-product pairs:
  3-Phospho-D-glycerate / 2,3-Bisphospho-D-glycerate (RC00428)

Pathways:
  Glycolysis / Gluconeogenesis (map00010)
  Metabolic pathways (map01100)

Enzymes:
  phosphoglycerate mutase (2,3-diphosphoglycerate-dependent) (EC 5.4.2.11)

Orthologs:
  bisphosphoglycerate/phosphoglycerate mutase (BPGM, K01837): human BPGM
